bestrophin-2
KEGG ortholog K13879
Symbol: BEST2, VMD2L1

## Pathways
  Salivary secretion (map04970)

## Functional classification
  KEGG Orthology (KO) > Brite Hierarchies > Protein families: signaling and cellular processes > Transporters
  Transporters > Other transporters > Pores ion channels

## Genes in model organisms
  Homo sapiens (human): BEST2
  Mus musculus (house mouse): Best2
  Rattus norvegicus (rat): Best2
  Danio rerio (zebrafish): best2

## Cross-references
  GO: 0005254
  TC: 1.A.46.1.2

## References
  Kranjc A et al. Regulation of bestrophins by Ca2+: a theoretical and experimental study. PLoS One 4:e4672 (2009) doi:10.1371/journal.pone.0004672
